Organism: Homo sapiens
Source: CollecTRI2
Regulator class: DNA-binding transcription factor
Content: signed links from curated resources and from text mining of abstracts (ExTRI2); counts in brackets are statements of an increase or a decrease

Repressed targets (4):
- HBA1 (hemoglobin subunit alpha 1): SIGNOR (0 up, 3 down); PMID 15269212
- HBG1 (hemoglobin subunit gamma 1): SIGNOR (0 up, 3 down); PMID 15269212
- SALL4 (spalt like transcription factor 4): ExTRI2; PMID 32156750
- SOX9 (SRY-box transcription factor 9): ExTRI2; PMID 32763157

Targets with no sign in the literature, given a negative sign by the database's default rules (1):
- LFNG (LFNG O-fucosylpeptide 3-beta-N-acetylglucosaminyltransferase): ExTRI2; PMID 26718008

Regulator: HOXB6 (homeobox B6)
